MNXR155617: Diacylglycerol kinase(18:2(9Z,12Z)/16:1(9Z))

Reaction: 1,2-Diacyl-sn-glycerol(18:2(9Z,12Z)/16:1(9Z)) + ATP = 1-9,12-octadecadienoyl-2-9-hexadecenoyl-sn-glycerol-3-phosphate + ADP
Not balanced or not checked.
Compounds:
- 1,2-Diacyl-sn-glycerol(18:2(9Z,12Z)/16:1(9Z)) (MNXM1091553; biggM:12dgr182n61619Z)
- ATP (MNXM3; chebi:30616), C10H12N5O13P3, charge -4, SMILES NC1=NC=NC2=C1N=CN2[C@@H]1O[C@H](COP(=O)([O-])OP(=O)([O-])OP(=O)([O-])[O-])[C@@H](O)[C@H]1O
- 1-9,12-octadecadienoyl-2-9-hexadecenoyl-sn-glycerol-3-phosphate (MNXM1093563; biggM:pa182n61619Z)
- ADP (MNXM40333; chebi:456216), C10H12N5O10P2, charge -3, SMILES NC1=NC=NC2=C1N=CN2[C@@H]1O[C@H](COP(=O)([O-])OP(=O)([O-])[O-])[C@@H](O)[C@H]1O

The same reaction in each source database:
- BiGG DAGK_LNA_HDE_c (Diacylglycerol kinase(18:2(9Z,12Z)/16:1(9Z))): ADP C10H12N5O10P2 + H+ + 1-9,12-octadecadienoyl-2-9-hexadecenoyl-sn-glycerol-3-phosphate = ATP C10H12N5O13P3 + 1,2-Diacyl-sn-glycerol(18:2(9Z,12Z)/16:1(9Z))
